Regulator: VGLL1 (vestigial like family member 1)
Species: Homo sapiens
Database: CollecTRI2
Regulator class: transcription cofactor
Content: signed links from curated resources and from text mining of abstracts (ExTRI2); counts in brackets are statements of an increase or a decrease

Activated targets (2):
- IGFBP5 (insulin like growth factor binding protein 5): ExTRI2; PMID 22632831
- ITGAV (integrin subunit alpha V): ExTRI2; PMID 36613819

Repressed targets (1):
- MMP9 (matrix metallopeptidase 9): ExTRI2 (1 up, 1 down); PMID 33069758, 31816819

Targets with no sign in the literature, given a positive sign by the database's default rules (1):
- TEAD1 (TEA domain transcription factor 1): ExTRI2; PMID 15628970
